Organism: Clostridium cellulolyticum H10
Source: RegPrecise 3
Regulator type: RNA regulatory element
Size: 1 genes in 1 operons
Method: comparative genomics reconstruction; positions are relative to the first gene's start codon

Regulated operons:
- xpt. Element: TAAATTATGGAAAAG... at -279 (score 78.8). Genes: xpt (Ccel_1405): Xanthine phosphoribosyltransferase (EC 2.4.2.22).

Regulon: Purine regulon
Biological process: Purine metabolism
Effector: Adenine; Guanine
Regulator family: RF00167
Regulog: Purine - Clostridiaceae
